# type III secretion system chaperone
KEGG ortholog K22512
Symbol: spaK, invB
